MNXR172965: reaction in the MetaNetX namespace

Reaction: Prostaglandin D synthase (MNXM1100240) + all-trans-retinoate (MNXM1364381) = Enzyme-ligand complex (MNXM162296)
Not balanced or not checked.

The same reaction in each source database:
- SABIO-RK 15197: Retinoate + Prostaglandin D synthase = Enzyme-ligand complex
